MNXR191240: ATP:D-hexose 6-phosphotransferase

Reaction: D-sorbitol 6-phosphate + H(+) + ADP = ATP + D-sorbitol
Mass and charge balanced.
Compounds:
- D-sorbitol 6-phosphate (MNXM1104463; chebi:60084), C6H13O9P, charge -2, SMILES O=P([O-])([O-])OC[C@@H](O)[C@@H](O)[C@H](O)[C@@H](O)CO
- H(+) (MNXM1; mnx:PROTON), H, charge 1, SMILES [H+]
- ADP (MNXM40333; chebi:456216), C10H12N5O10P2, charge -3, SMILES NC1=NC=NC2=C1N=CN2[C@@H]1O[C@H](COP(=O)([O-])OP(=O)([O-])[O-])[C@@H](O)[C@H]1O
- ATP (MNXM3; chebi:30616), C10H12N5O13P3, charge -4, SMILES NC1=NC=NC2=C1N=CN2[C@@H]1O[C@H](COP(=O)([O-])OP(=O)([O-])OP(=O)([O-])[O-])[C@@H](O)[C@H]1O
- D-sorbitol (MNXM736685; chebi:17924), C6H14O6, charge 0, SMILES OC[C@@H](O)[C@@H](O)[C@H](O)[C@@H](O)CO
EC numbers: 2.7.1.1 (hexokinase)

The same reaction in each source database:
- KEGG R02865 (ATP:D-hexose 6-phosphotransferase): ATP + D-Sorbitol <=> ADP + Sorbitol 6-phosphate
